Category: TRB
Organism: Homo sapiens
Source: CancerGeneCensus, translocation partner

Members (4):
IRS4, LCK, LYL1, TAL2